Ubiquinone biosynthesis in Penicillium rubens (strain ATCC 28089 / DSM 1075 / NRRL 1951 / Wisconsin 54-1255) (Penicillium chrysogenum)

Class: Cofactor biosynthesis

Member: Ubiquinone biosynthesis protein coq4, mitochondrial, gene coq4, UniProt B6HEJ5, EC 4.1.1.130
  a 4-hydroxy-3-methoxy-5-(all-trans-polyprenyl)benzoate + H(+) = a 2-methoxy-6-(all-trans-polyprenyl)phenol + CO2 [RHEA:81179]
  Cofactors: Zn(2+)
  Location: Mitochondrion inner membrane; Peripheral membrane protein; Matrix side
  Function: Lyase that catalyzes the C1-decarboxylation of 4-hydroxy-3-methoxy-5-(all-trans-polyprenyl)benzoic acid into 2-methoxy-6-(all-trans-polyprenyl)phenol during ubiquinone biosynthesis.
  Evidence for the pathway: by sequence model
